Equation: (S)-canadine + 2 O2 + H(+) = berberine + 2 H2O2
Left side:
- (S)-canadine: CHEBI:16592; formula C20H21NO4, charge 0; SMILES COc1ccc2c(c1OC)CN1CCc3cc4c(cc3[C@@H]1C2)OCO4
- H(+) [hydron]: CHEBI:15378; formula H, charge 1; SMILES [H+]
- 2 x O2 [dioxygen]: CHEBI:15379; formula O2, charge 0; SMILES O=O
Right side:
- berberine: CHEBI:16118; formula C20H18NO4, charge 1; SMILES COc1ccc2cc3[n+](cc2c1OC)CCc1cc2c(cc1-3)OCO2
- 2 x H2O2 [hydrogen peroxide]: CHEBI:16240; formula H2O2, charge 0; SMILES OO
Reaction SMILES (left to right): [H][C@@]12CC3=C(CN1CCC1=C/C4=C(\C=C/12)OCO4)C(OC)=C(OC)C=C3.O=O.O=O.[H+]>>COC1=C(OC)C2=C\[N+]3=C(\C=C/2C=C1)C1=C\C2=C(/C=C\1CC3)OCO2.[H]OO[H].[H]OO[H]
Status: approved, chemically balanced.

Enzymes curated in Swiss-Prot (2 proteins, 2 organisms):
- Argemone mexicana (Mexican prickly poppy): (F1BVB7; physiological direction left-to-right; experimental; PMID:21327819)
- Berberis wilsoniae (Mrs Wilson's barberry): (F1BVB6; physiological direction left-to-right; experimental; PMID:21327819, PMID:3402447)

Enzyme classification: EC 1.3.3.8, tetrahydroberberine oxidase
Gene Ontology function: GO:0050328 tetrahydroberberine oxidase activity
Cross-references: MetaCyc TETRAHYDROBERBERINE-OXIDASE-RXN; KEGG R02880
Comment: Published in: Amann, M., Nagakura, N. and Zenk, M.H. (S)-Tetrahydroprotoberberine oxidase the final enzyme in protoberberine biosynthesis. Tetrahedron Lett. 25 (1984) 953–954. Okada, N., Shinmyo, A., Okada, H. and Yamada, Y. Purification and characterization of (S)-tetrahydroberberine oxidase from cultured Coptis japonica cells. Phytochemistry 27 (1988) 979–982.
Rhea entry RHEA:13489.
